EC 2.2.1.9, 2-succinyl-5-enolpyruvyl-6-hydroxy-3-cyclohexene-1-carboxylic-acid synthase (SABIO-RK enzyme)
Other names: isochorismate:2-oxoglutarate 4-oxopentanoatetransferase (decarboxylating); SEPHCHC synthase; MenD
Class: Transferases > Transferring aldehyde or ketone residues > Transketolases and Transaldolases

Reactions measured:
- 2-Oxoglutarate + Isochorismate <-> Pyruvate + CO2 + 2-Succinyl-6-hydroxy-2,4-cyclohexadiene-1-carboxylate
- 2-Oxoglutarate + Isochorismate <-> CO2 + 5-Enolpyruvoyl-6-hydroxy-2-succinyl-cyclohex-3-ene-1-carboxylate